Organism: Arabidopsis thaliana
Source: AraCyc PMN 17

Reactions in order:
1. S-adenosyl-L-methionine + luteolin => H+ + S-adenosyl-L-homocysteine + chrysoeriol (EC 2.1.1.42)
   enzyme: luteolin 3'-O-methyltransferase, encoded by AT4G26220; evidence: PMID 23416302, 23644174. Note: The CCoAOMT7 (AT4G26220) gene of Arabidopsis thaliana col belongs to a group of Mg2+-dependent low molecular weight (23–27 kDa) methyltransferases with a preference for caffeoyl coenzyme A esters known as CCoAOMTs. The gene was cloned and functionally expressed in Escherichia coli, and the recombinant protein was purified to homogeneity [PMID 23416302]. The purified protein was able to methylate trans-caffeoyl-CoA as expected, but was much more active with luteolin (3-fold) and quercetin (2-fold). The enzyme was also active with the flavanone (2S)-eriodictyol (at half the activity with trans-caffeoyl-CoA). Rather unusally, the enzyme could methylate this substrate at either the 3' or 4' positions,forming homoeriodictyol and (2S)-hesperetin, respectively [PMID 23416302]. The was used as part of an engineered pathway for the production of scopoletin [PMID 23644174]. The recombinant E. coli strain was able to produce 6.6 mg/L scopoletin in 60 h when 1 mM trans-caffeate was fed, indicating that the enzyme is functional in vivo and can utilize the Escherichia coli endogenous S-adenosyl-L-methionine as the methyl donor.
   enzyme: luteolin O-methyltransferase, encoded by AT4G26220; evidence: PMID 23416302, 23644174. Note: The CCoAOMT7 (AT4G26220) gene of Arabidopsis thaliana col belongs to a group of Mg2+-dependent low molecular weight (23–27 kDa) methyltransferases with a preference for caffeoyl coenzyme A esters known as CCoAOMTs. The gene was cloned and functionally expressed in Escherichia coli, and the recombinant protein was purified to homogeneity [PMID 23416302]. The purified protein was able to methylate trans-caffeoyl-CoA as expected, but was much more active with luteolin (3-fold) and quercetin (2-fold). The enzyme was also active with the flavanone (2S)-eriodictyol (at half the activity with trans-caffeoyl-CoA). Rather unusally, the enzyme could methylate this substrate at either the 3' or 4' positions,forming homoeriodictyol and (2S)-hesperetin, respectively [PMID 23416302]. The was used as part of an engineered pathway for the production of scopoletin [PMID 23644174]. The recombinant E. coli strain was able to produce 6.6 mg/L scopoletin in 60 h when 1 mM trans-caffeate was fed, indicating that the enzyme is functional in vivo and can utilize the Escherichia coli endogenous S-adenosyl-L-methionine as the methyl donor.

Genes (1): AT4G26220

Pathway name: chrysoeriol biosynthesis

Identifier: PWY-6232
Pathway class: Flavonoid Biosynthesis
References: PMID 16137727, 11130659, 16450301, 16667231

Summary:
Supporting evidence for this pathway in Arabidopsis thaliana col: Enzyme(s) that catalyzes one or more of the key reactions in this pathway were predicted in Arabidopsis thaliana col. Summary from MetaCyc: Flavonoids are a highly diverse class of plant secondary metabolites (with over 9000 compounds identified so far [PMID 16137727]) synthesized by the phenylpropanoid pathway. They exhibit a wide range of biological functions in higher plants. They are involved in UV protection, flower coloration, and antimicrobial defense [PMID 11130659]. They also exhibit antioxidant and anticancer properties [PMID 12224601, 18645020]. Chrysoeriol is a flavonoid with antioxidant and anti-inflammatory properties [PMID 16450301]. Chrysoeriol has also been shown to function as a signal molecule and induce the transcription of nodulation (nod) genes in Sinorhizobium meliloti [PMID 16667231].
